Relations of Homo sapiens MDC1 in PhosphoSitePlus, through Pathway Commons

MDC1 has its phosphorylation controlled by ATM [PMID 21705321, 22234877, 22424773, 24719451, 27251275, 28193847]; ATR [PMID 17525332, 18077418, 18669648, 20068231, 20363803, 21712546 and 6 more]; CDK2 [PMID 17446864, 17924679, 18452278, 18669648, 18847512, 19276368 and 14 more]; CHEK1 [PMID 17525332, 21851590, 22424773, 23186163]; CSNK2A1 [PMID 15302935, 17525332, 18452278, 18669648, 18678890, 18707149 and 37 more]; PLK1 [PMID 22234877, 22424773, 24349352, 27251275, 28193847].
MDC1 has its state changed by ATM [PMID 12607003, 12607005, 14519663, 18006705, 21705321, 22234877 and 6 more].